Integrin alpha4-beta1 complex
Organism: Homo sapiens
Complex Portal accession: CPX-1802
Also called: alpha4-beta1 integrin complex; alpha-4/beta-1 integrin complex; VLA-4; very late antigen 4
Assembly: Heterodimer

Cell adhesion, bi-directional signaling receptor which functions as a link between the extra-cellular matrix and the cytoskeleton. Mediates both firm and rolling adhesion, causing leukocytes to slow down and begin rolling along the inner surface of a vessel wall. Receptor for fibronectin, in which it recognizes one or more domains within the alternatively spliced CS-1 and CS-5 regions, and VCAM-1, in which it recognizes the sequence Q-I-D-S. On activated endothelial cells triggers homotypic aggregation for most VLA-4-positive leukocyte cell lines. It may also participate in cytolytic T-cell interactions with target cells.

Properties: Heterodimer of an alpha and a beta subunit. The alpha subunit is composed of an heavy and a light chain linked by a disulfide bond. The ligand-binding site forms in a region at the intersection of the integrin alpha-chain beta-propeller and the betaI domain, with the alpha chain being central in determining ligand specificity.

Gene Ontology: alpha4-beta1 integrin complex (GO:0034668); transmembrane signaling receptor activity (GO:0004888); integrin-mediated signaling pathway (GO:0007229); cell-matrix adhesion (GO:0007160); leukocyte cell-cell adhesion (GO:0007159)

Components:
1. ITGB1 (Integrin beta-1, UniProt P05556), 1 copy
2. ITGA4 (Integrin alpha-4, UniProt P13612), 1 copy

Reactome: R-HSA-198201
ChEMBL targets: CHEMBL1907599
Evidence: physical interaction evidence used in manual assertion (ECO:0000353); intact:EBI-703300
References: PMID 19693543, PMID 12297042, PMID 30819933